Pathway figure: Uncovering Bupi Yishen Formula Pharmacological Mechanisms Against Chronic Kidney Disease by Network Pharmacology and Experimental Validation
Paper: Uncovering Bupi Yishen Formula Pharmacological Mechanisms Against Chronic Kidney Disease by Network Pharmacology and Experimental Validation. Difei Zhang, et al. Front Pharmacol. 2021;12:761572. PMC8634166, F8
Text mining of the figure suggests these Homo sapiens genes: TLR4, MYD88, IL16, HK2
Text mining of the figure suggests these Mus musculus genes: Tlr4, Myd88, Il16, Hk2

Caption: BYF regulation on the TLR4/NF-κb signaling pathway in CKD.
